Category: Inflammatory Myofibroblastic Tumor
Organism: Homo sapiens
Source: DisGeNet, disease

Members (6):
1. ALK, CARS1, CLTC, RANBP2, TPM3, TPM4